MNXR122830: RXN-9460.c

Reaction: terpentetriene + 3 O2 = terpentecin
Not balanced or not checked.
Compounds:
- terpentetriene (MNXM4838; chebi:50302), C20H32, charge 0, SMILES C=CC(=C)CC[C@]1(C)[C@H](C)CC[C@]2(C)C(C)=CCC[C@@H]12
- O2 (MNXM735438; chebi:15379), O2, charge 0, SMILES O=O
- terpentecin (MNXM740779; chebi:50301), C20H28O6, charge 0, SMILES CC1=CCC[C@@H]2[C@]1(C)C(=O)[C@H](O)[C@@H](C)[C@@]2(C)C[C@@H](O)[C@]1(C(=O)C=O)CO1

The same reaction in each source database:
- MetaCyc RXN-9460: terpentetriene + 3 dioxygen => terpentecin
- ModelSEED rxn25584 (RXN-9460.c): 3 O2 + Terpentetriene = 4 H+ + terpentecin
